Possible Homo sapiens genes, matched automatically to the figure's text: BDNF, NGF, BACE1, LRP5, LRP6, PTEN, RS1, GRB2, APC, PDK1, TSC1, TSC2, RHEB

Caption: Schematic representation of PI3K/Akt/mTOR, ERK1/2-MAPK, and Wnt/β-catenin pathways. (a) PI3K/Akt/mTOR signaling pathway key elements for oligodendrocyte maturation and myelination. Arrowheads imply positive interactions while bars indicate inhibitory signals. BDNF: brain-derived neurotrophic factor, NGF: nerve growth factor, NT3: neurotrophin 3, (s)Nrg1-III: (soluble) Neuregulin 1 type III, BACE1: β-site amyloid precursor protein cleaving enzyme 1, RTKs: receptors tyrosine kinase, IRS-1: insulin receptor substrate 1, PI3K: phosphoinositide-3 kinase, PIP2: phosphatidylinositol (4,5)-biphosphate, PIP3: phosphatidylinositol (3,4,5)-triphosphate, PTEN: phosphatase and tensin homolog, PDK-1: 3-phosphoinositide-dependent protein kinase 1, Akt: protein kinase B, TSC1/2: tuberous sclerosis complex, Rheb: Ras homolog enriched in brain, mTOR: mammalian target of rapamycin, mLST8: target of rapamycin complex subunit LST8, Raptor: regulatory associated protein of mTOR, Rictor: rapamycin-insensitive companion of mTOR, SIN1: Target of rapamycin complex 2 subunit MAPKAP1, p70S6K: Ribosomal protein S6 kinase beta-1, S6RP: Ribosomal protein S6, SREBPs: Sterol regulatory element-binding proteins. (b) ERK1/2-MAPK signaling pathway crucial elements for oligodendrocyte maturation and myelination. Arrowheads imply positive interactions while bars indicate inhibitory signals. PDGF: platelet-derived growth factor, FGF-2: fibroblast growth factor 2, RTKs: receptors tyrosine kinase, IRS-1: insulin receptor substrate 1, Grb2: growth factor receptor-bound protein 2, Sos: son of sevenless, MEK1/2: mitogen-activated protein kinase, ERK1/2: extracellular signal-regulated kinases 1 and 2, p70S6K: Ribosomal protein S6 kinase beta-1, p90RSK: p90 ribosomal S6 kinase, S6RP: Ribosomal protein S6, MyRF: Myelin regulatory factor. (c) Wnt/β-catenin signaling pathway essential elements for oligodendrocyte maturation and myelination. Arrowheads imply positive interactions. Lrp5/6: Lipoprotein receptor-related proteins 5/6, Dvl: disheveled, GSK3: glycogen synthase kinase 3, CK1: casein kinase 1, APC: adenomatous polyposis coli, βcat: β-catenin, TCF4 (TCF2l7): transcription factor 4.
Paper: R-Ras GTPases Signaling Role in Myelin Neurodegenerative Diseases. Berta Alcover-Sanchez, et al. Int J Mol Sci. 2020 Aug;21(16):5911. PMC7460555, F1
Pathway figure: PI3K/Akt/mTOR, ERK1/2-MAPK, and Wnt/Beta-catenin pathways
